Map9 (MGI:MGI:2442208)
GO-CAM causal activity model. Organism: Mus musculus.

Annotated activities:
- Map9 acts causally upstream of or within mitotic spindle assembly [direct assay: PMID 18782428]
Other statements:
- Map9 (located in aster (existence starts and ends during mitotic anaphase)) [direct assay: PMID 18782428]
- Map9 (located in aster (existence starts and ends during mitotic telophase)) [direct assay: PMID 18782428]
- Map9 (located in astral microtubule (existence starts and ends during mitotic metaphase)) [direct assay: PMID 18782428]
- Map9 (located in astral microtubule (existence starts and ends during mitotic prometaphase)) [direct assay: PMID 18782428]
- Map9 (located in microtubule cytoskeleton) [direct assay: PMID 18782428]
- Map9 (located in mitotic spindle (existence starts and ends during mitotic metaphase)) [direct assay: PMID 18782428]
- Map9 (located in mitotic spindle (existence starts and ends during mitotic prometaphase)) [direct assay: PMID 18782428]
- Map9 (located in mitotic spindle midzone (existence starts and ends during mitotic anaphase)) [direct assay: PMID 18782428]
- Map9 (located in mitotic spindle midzone (existence starts and ends during mitotic cytokinesis)) [direct assay: PMID 18782428]
- Map9 (located in mitotic spindle midzone (existence starts and ends during mitotic telophase)) [direct assay: PMID 18782428]